# all-trans-8'-Apo-beta-carotenal
KEGG compound C19728
Also called: 8'-Apo-beta-carotenal

Reactions:
* all-trans-8'-Apo-beta-carotenal + Oxygen <=> Retinal + (2E,4E,6E)-2,6-Dimethylocta-2,4,6-trienedial (R09601, EC 1.13.11.75)
* all-trans-8'-Apo-beta-carotenal + Oxygen <=> 13-Apo-beta-carotenone + 2,6-Dimethyldeca-2,4,6,8-tetraenedial (R11052, EC 1.13.11.82)
